Regulator: RAMP3
Type: protein
Organism: Homo sapiens
Identifier: O60896
Protein name: Receptor activity-modifying protein 3

Targets:
1. RAMP3 is a component of Adrenomedullin receptor AM2 complex (complex). PMID 12196109
2. RAMP3 is a component of Amylin receptor 3 complex (complex). PMID 35324283